CD95 triggers an unconventional PI3K signaling pathway
The CD95/CD95L Signaling Pathway: A Role in Carcinogenesis. Amélie Fouqué, et al. Cancer Immunology. 2020 Jan 3 :171-188. PMC7122270, F4

CD95 triggers an unconventional PI3K signaling pathway. Left panel: In the presence of cl-CD95L, CD95 triggers MISC formation. This complex is devoid of FADD and caspase-8, but, instead, recruits the src kinase c-yes that implements the PI3K signaling pathway. CD95 engagement is also capable of NF-κB and MAPK activations through a yet unknown mechanism. Right panel: It was reported that procaspase-8 can be phosphorylated by the tyrosine kinase src upon EGFR stimulation. This posttranslational modification not only blocks the catalytic activity of caspase-8 but also promotes the recruitment of the p85 subunit of PI3K. We surmise that this caspase-8 phosphorylation may favor the non-apoptotic signals induced by CD95

Text mining of the figure suggests these Homo sapiens genes: CASP1, CASP2, CASP8, CASP9, CASP14, CASP12, CASP3, CASP4, CASP5, CASP6, CASP7, CASP10, PIK3CA, PIK3CG, PIK3R3, PIK3R4, PIK3CB, PIK3CD, PIK3R5, PIK3R6, PLP2, PIP, STOML3, PES1, EGF, EGFR
